Traip (MGI:MGI:1096377)
GO-CAM causal activity model. Organism: Mus musculus.

Annotated activities:
- Traip acts causally upstream of or within negative regulation of canonical NF-kappaB signal transduction [direct assay: PMID 9109628]
- Traip acts causally upstream of or within signal transduction [physical interaction: PMID 9104814]
- Traip has protein binding; input Traf1 [physical interaction: PMID 9104814]
- Traip has ubiquitin protein ligase activity [direct assay: PMID 17544371]